Reaction: a 2'-deoxyadenosine in DNA + formaldehyde + CO2 + succinate = an N(6)-methyl-2'-deoxyadenosine in DNA + 2-oxoglutarate + O2
Not balanced or not checked.
Compounds:
- a 2'-deoxyadenosine in DNA (MNXM1090467; rheaG:12418)
- formaldehyde (MNXM1364673; chebi:16842), CH2O, charge 0, SMILES [H]C([H])=O
- CO2 (MNXM13; chebi:16526), CO2, charge 0, SMILES O=C=O
- succinate (MNXM25; chebi:30031), C4H4O4, charge -2, SMILES O=C([O-])CCC(=O)[O-]
- an N(6)-methyl-2'-deoxyadenosine in DNA (MNXM1090468; rheaG:12419)
- 2-oxoglutarate (MNXM1368744; chebi:16810), C5H4O5, charge -2, SMILES O=C([O-])CCC(=O)C(=O)[O-]
- O2 (MNXM735438; chebi:15379), O2, charge 0, SMILES O=O

The same reaction in each source database:
- Rhea: an N(6)-methyl-2'-deoxyadenosine in DNA + 2-oxoglutarate + O2 = a 2'-deoxyadenosine in DNA + formaldehyde + succinate + CO2

Names: DNA N(6)-methyladenine demethylase
EC numbers: 1.14.11.51 (DNA N(6)-methyladenine demethylase)
Source identifiers: Rhea 49524
MetaNetX MNXR169377
